ZBTB37: pathway-derived functional interactions
Reactome functional interaction network. Organism: Homo sapiens.

ZBTB37 is acted on by [expression control] EGR1, EP300, SMARCA4, ZBTB7A.